Relations of Homo sapiens BICD1 in Comparative Toxicogenomics Database, through Pathway Commons
Gene-to-gene relations here were derived automatically, often by joining two papers through a shared chemical. They need not mean that one gene acts on the other.

BICD1 changes the state of AHR [PMID 18180859, 29724254, 31846791, 32376357]; AR [PMID 12970580, 24555532, 31846791]; AREG [PMID 22820758, 23159501, 23548138, 31846791]; ATF6 [PMID 19675143, 20554909, 31846791]; BAK1 [PMID 28189646, 31846791]; BCL2L1 [PMID 28189646, 31846791]; BID [PMID 12576300, 17265450, 31846791]; CASP1 [PMID 28814068, 30878009, 31313453, 31836503, 31846791, 33159583 and 2 more]; CASP3 [PMID 16946128, 20554909, 26472149, 26867688, 27187980, 30698894 and 10 more]; CASP9 [PMID 19675143, 26867688, 31846791, 32985769, 34718062]; CCL2 [PMID 10359894, 10919993, 17618502, 20026096, 20801209, 21652769 and 4 more]; CCL5 [PMID 10359894, 10919993, 31846791, 32487172]; CDKN2A [PMID 31551408, 31846791]; CRP [PMID 19675143, 31846791]; CSF2 [PMID 10051702, 10645887, 11694458, 17618502, 19460412, 20801209 and 6 more]; CSF3 [PMID 20026096, 31846791]; CXCL1 [PMID 23638009, 25219656, 27377055, 28555929, 31822346, 31846791]; CXCL8 [PMID 10051702, 10359894, 10919993, 15744755, 17450221, 17618502 and 30 more]; CYP1A1 [PMID 18180859, 29724254, 31846791, 32376357]; DNMT1 [PMID 31551408, 31846791]; DNMT3B [PMID 31551408, 31846791]; EP300 [PMID 17395887, 31846791]; EREG [PMID 29703138, 31846791]; ESR1 [PMID 15253042, 31846791]; EZH2 [PMID 31551408, 31846791].
BICD1 changes the state of FGF2 [PMID 31026735, 31846791]; HSPA1A [PMID 19675143, 31846791]; IFNG [PMID 19159656, 28253935, 29202419, 31846791, 32620109]; IL10 [PMID 17618502, 23638009, 26588473, 31846791, 32620109]; IL13 [PMID 31846791, 32725971, 36549504]; IL17A [PMID 31086988, 31846791, 35670047]; IL18 [PMID 17630318, 31846791]; IL1A [PMID 21818627, 23962744, 28341207, 29103985, 31846791]; IL1B [PMID 15744755, 17618502, 18406506, 18700232, 20026096, 20801209 and 17 more]; IL24 [PMID 29703138, 31846791]; IL4 [PMID 19159656, 23618096, 31846791]; IL5 [PMID 26588473, 31846791, 32725971]; IL6 [PMID 11216681, 15744755, 17301066, 17450221, 17618502, 17630318 and 40 more]; IL7 [PMID 20026096, 31846791]; KDM2A [PMID 31551408, 31846791]; LYZ [PMID 31301536, 31846791]; MMP1 [PMID 19337515, 29731195, 31846791]; MMP2 [PMID 26179980, 29559844, 31846791]; MMP9 [PMID 29716632, 31846791, 35247514]; MUC5AC [PMID 29787794, 31846791]; NFKB1 [PMID 16890772, 31846791]; NOTCH1 [PMID 31846791, 33159583]; PARP1 [PMID 27187980, 31846791, 35303175]; PDGFB [PMID 28189646, 31846791]; PTGS2 [PMID 17395887, 31846791].
BICD1 changes the state of PTK2 [PMID 16946128, 17680010, 19573573, 22273695, 24139157, 26989813 and 2 more]; RELA [PMID 16890772, 21665565, 31846791]; TET1 [PMID 31551408, 31846791]; TGFA [PMID 22820758, 24555532, 31846791]; TGFB1 [PMID 11216681, 15744755, 31846791]; TIMP1 [PMID 29716632, 31743964, 31846791]; TNF [PMID 8886760, 10919993, 15613243, 15744755, 16705808, 17301066 and 26 more]; TSLP [PMID 18049884, 31743964, 31846791]; VEGFA [PMID 17630318, 29703138, 31026735, 31846791].
BICD1 has its expression controlled by NOG [PMID 27188386].
BICD1 is affected by 17beta-estradiol [PMID 20660070, 20823114, 31614463]; 4,4'-sulfonyldiphenol [PMID 31601247]; 5-azacytidine [PMID 20823114]; Arsenic [PMID 25304211]; CGP 52608 [PMID 28238834]; FR900359 [PMID 37730182]; Lactic Acid [PMID 30851411]; N(alpha)-methyl-L-tryptophan [PMID 31054353]; Selenium [PMID 19244175]; Vitamin E [PMID 19244175]; Zinc deficiency [PMID 18593933]; aflatoxin B1 [PMID 30157460]; all-trans-retinoic acid [PMID 23724009, 33167477]; aristolochic acid A [PMID 33212167]; atrazine [PMID 22378314, 31315571]; benzo[a]pyrene [PMID 20064835, 26238291, 27901495]; bisphenol A [PMID 31601247]; bucladesine [PMID 20823114]; cadmium dichloride [PMID 18560533]; carmustine [PMID 15980968]; cisplatin [PMID 27392435]; crocidolite asbestos [PMID 18687144]; dorsomorphin [PMID 27188386]; entinostat [PMID 26272509, 27188386]; folic acid [PMID 21867686].
BICD1 is affected by formaldehyde [PMID 23649840]; genistein [PMID 19371625]; medroxyprogesterone acetate [PMID 20823114]; methyl methanesulfonate [PMID 23649840]; methylarsonous acid [PMID 24625837]; methylmercury chloride [PMID 23179753, 28001369]; paracetamol [PMID 25458485]; phenylmercury acetate [PMID 26272509, 27188386]; progesterone [PMID 20660070]; sodium dodecyl sulfate [PMID 31734321]; sunitinib [PMID 31533062]; tert-butyl hydroperoxide [PMID 15336504]; trichostatin A [PMID 24935251]; valproic acid [PMID 25979313, 26272509, 27188386, 28001369, 29427782]; vorinostat [PMID 27188386]; zearalenone [PMID 19371625].
BICD1 is in a complex with RORA.